EC 1.2.1.40: 3alpha,7alpha,12alpha-trihydroxycholestan-26-al 26-oxidoreductase (BRENDA)
Class: Oxidoreductases > Acting on the aldehyde or oxo group of donors > With NAD+ or NADP+ as acceptor
deleted, activity due to EC 1.14.13.15, cholestanetriol 26-monooxygenase
BRENDA pathways: bile acid biosynthesis, neutral pathway
KEGG pathways: Primary bile acid biosynthesis
MetaCyc pathways: bile acid biosynthesis, neutral pathway